Consequences of fructose metabolism in hepatocellular carcinoma (HCC)
A Sweet Connection? Fructose’s Role in Hepatocellular Carcinoma. Brittany Dewdney, et al. Biomolecules. 2020 Apr;10(4):496. PMC7226025, F3

Potential consequences of fructose metabolism in hepatocellular carcinoma (HCC). A traditional HCC cancer cell may exhibit the Warburg effect where glycolysis is favored to produce ATP and glycolytic products for nucleotide synthesis. If this cancer cell is exposed to fructose as the only source of fuel, the toxic effects of fructose may be deleterious to the cell by depleting energy and increasing ROS, leading to cell death. However, in cancer cells exposed to high concentrations of fructose, the cancer cell may metabolically adapt to sustain growth through activation of the MCT and gluconeogenic enzymes. In this case the cell switches to the ‘reverse Warburg effect’ to utilize fructose by-products to fuel nucleotide synthesis and to uptake catabolites from neighbouring cells for production of energy and antioxidants. ATP, adenosine triphosphate; AMP, adenosine monophosphate; DHAP, dihydroxyacetone phosphate; F1P. P, fructose-1-phosphate; G6P, glucose-6-phosphate; Glut1, glucose transporter 1; Glut2, glucose transporter 2; Glut5, glucose transporter 5; KHK-A, ketohexokinase-A; KHK-C, ketohexokinase-C; MCT, monocarboxylate transporters; PPP, pentose phosphate pathway; ROS, reactive oxygen species; SGS, serine to glycine synthesis pathway; TCA, tricarboxylic acid cycle (citric acid cycle).

Text mining of the figure suggests these Homo sapiens genes: SLC2A2, MFAP1, FBN1, USF2
